DBP9 (SGD:S000004266)
GO-CAM causal activity model. Organism: Saccharomyces cerevisiae S288C.

Annotated activities:
- DBP9 has DNA helicase activity [direct assay: PMID 15028736]
- DBP9 has DNA/RNA helicase activity [direct assay: PMID 15028736]
- DBP9 has RNA helicase activity [direct assay: PMID 15028736]
- DBP9 has mRNA binding [high throughput direct assay: PMID 23222640]
- DBP9 acts in maturation of LSU-rRNA from tricistronic rRNA transcript (SSU-rRNA, 5.8S rRNA, LSU-rRNA) [mutant phenotype: PMID 11565753]
Other statements:
- DBP9 (located in nucleolus) [direct assay: PMID 11565753]